Pathway figure: Nitrate signaling regulates flowering time in Arabidopsis thaliana
Paper: Nitrate Signaling and Its Role in Regulating Flowering Time in Arabidopsis thaliana. Mengyun Wang, et al. Int J Mol Sci. 2024 May;25(10). PMC11120727, F2

Caption: Nitrate signaling regulates flowering time in Arabidopsis thaliana. N signaling as an input to the central circadian clock, by modulating the cellular CRY1 protein abundance, affects the expression of key components of the central oscillator. Subsequently, as a circadian output, the expression of some flowering genes in the photoperiod pathway, such as CO, is altered, and this affects flowering time. Additionally, the phosphorylation state of the FBH4 protein can be modulated by N conditions. Under low N conditions, FBH4 phosphorylation levels decrease, promoting FBH4 nuclear localization and transcriptional activation of the direct target CO and downstream florigen FT to accelerate flowering. In another pathway, nitrate availability controls bolting and flowering time by modulating SMZ and SNZ gene expression via the GA pathway. In the third pathway, nitrate signaling directly integrates into the age pathway in a tissue-specific manner. NLP7 and NLP6 directly regulate SPL3 and SPL5 at the transcriptional level in the SAM. SOC1 is considered the main flowering integrator involved in this pathway. Abbreviations: P, phosphorylation; FNR1, FERREDOXIN-NADP (+) OXIDOREDUCTASE 1; CRY1, cryptochrome blue-light receptor 1; CCA1, CIRCADIAN CLOCK ASSOCIATED 1; LHY, LATE ELONGATED HYPOCOTYL 1; TOC1, TIMING OF CAB EXPRESSION 1; CO, CONSTANS; FT, FLOWERING LOCUS T; FBH4, FLOWERING BHLH 4; GNC, GATA TRANSCRIPTION FACTOR 21; GNL/CGA1, GATA TRANSCRIPTION FACTOR 22; SMZ, SCHLAFMUTZE; SNZ, SCHNARCHZAPFEN; NLP6, NIN LIKE PROTEIN 6; NLP7, NIN LIKE PROTEIN 7; SPL3, SQUAMOSA PROMOTER BINDING PROTEIN-LIKE 3; SLP5, SQUAMOSA PROMOTER BINDING PROTEIN-LIKE 5
